plant arabinogalactan type II degradation (MetaCyc pathway)

1 reaction in ModelSEED biochemistry, ordered through shared intermediates.

1. Plant-Arabinogalactans-II <=> Galactose + D-Mannose + L-Fucose + L-Arabinofuranose + GLUCURONATE
  unnamed reaction, rxn43385

Classes: Polysaccharide Degradation; Polymeric Compound Degradation; Glycan Pathways; Carbohydrate Degradation; Degradation/Utilization/Assimilation